Drug group: Anti-inflammatory drug, indoleacetic acid derivative
KEGG drug group DG01899

Class:
  Anti-inflammatory
  DG01504  Nonsteroidal anti-inflammatory drug (NSAID)
  DG01906  Anti-inflammatory drug, acetic acid derivatives

Members:
  Indometacin
  D00141  Indomethacin (USP); Indometacin (JP19/INN)  <JP/US>
  D01565  Indometacin farnesil (JAN)  <JP>
  D02110  Indomethacin sodium (USP); Indometacin sodium hydrate (JAN)  <JP>
  D01582  Acemetacin (JP19/INN)  <JP>
  D07266  Oxametacin (INN)
  Proglumetacin
  D08427  Proglumetacin (INN)
  D01765  Proglumetacin maleate (JAN)
  D05995  Talmetacin (USAN/INN)
  D06364  Zidometacin (USAN/INN)
